Reaction: NADH + acetyl-CoA + FADH2 + C14:3 fatty acyl-coa, derived from C18:3 + NADP(+) = FAD + C16:4 fatty acyl-coa, derived from C18:4 + CoA + NADPH + NAD(+) + H2O
Not balanced or not checked.

The same reaction in each source database:
- BiGG: Acetyl-CoA + Flavin adenine dinucleotide reduced + Nicotinamide adenine dinucleotide - reduced + Nicotinamide adenine dinucleotide phosphate + C14:3 fatty acyl-coa, derived from C18:3 = Coenzyme A + Flavin adenine dinucleotide oxidized + H2O H2O + Nicotinamide adenine dinucleotide + Nicotinamide adenine dinucleotide phosphate - reduced + C16:4 fatty acyl-coa, derived from C18:4

Names: Beta oxidation of fatty acid

Source identifiers: BiGG FAOXC164_4Z_7Z_10Z_13Zm
MetaNetX MNXR99309
